Pathway figure: Melatonin pathway and melatonin candidate genes
Paper: Melatonin Pathway and Atenolol‐Related Glucose Dysregulation: Is There a Correlation?. SW Chang, et al. Clin Transl Sci. 2016 Apr;9(2):114-122. PMC4915567, F1
Candidate Homo sapiens genes, from OCR of the figure and alias matching: ADRB1, AANAT, ASMT, MTNR1B, MTNR1A

Caption: Melatonin pathway and melatonin candidate genes. Squared symbol in the melatonin signaling cascade represents the involved proteins and the * symbol indicates protein encoded by melatonin candidate genes. Subtypes of the same protein family are not shown individually in the figure. AANAT, Aralkylamine N‐Acetyltransferase; ADRB1, Adrenoceptor Beta 1; ASMT, Acetylserotonin O‐Methyltransferase; cAMP, cyclic adenosine monophosphate; cGMP, cyclic guanosine monophosphate; DAG, diacylglycerol; ER, endoplasmic reticulum; IP3, Inositol trisphosphate; IP3R, Inositol trisphosphate receptor; MT, melatonin; MTNR1A, melatonin receptor 1A; MTNR1B, melatonin receptor 1B.
